ethylene-responsive transcription factor 1
KEGG ortholog K14516
Symbol: ERF1

Pathways
* MAPK signaling pathway - plant (map04016)
* Plant hormone signal transduction (map04075)

Functional classification
* KEGG Orthology (KO) > Brite Hierarchies > Protein families: genetic information processing > Transcription factors
* Transcription factors > Eukaryotic type > Other transcription factors > AP2/ERF

Genes in model organisms
* Arabidopsis thaliana (thale cress): ERF1
* Oryza sativa japonica (Japanese rice): 4334864, 9266123

References
* Solano R et al. Nuclear events in ethylene signaling: a transcriptional cascade mediated by ETHYLENE-INSENSITIVE3 and ETHYLENE-RESPONSE-FACTOR1. Genes Dev 12:3703-14 (1998) PMID:9851977
